Organisms with evidence: Arabidopsis thaliana
Source: PlantCyc 17.0

Reaction steps:
1. H+ + pyruvate + D-glyceraldehyde 3-phosphate => 1-deoxy-D-xylulose 5-phosphate + CO2 (EC 2.2.1.7)
   enzyme: 1-deoxy-D-xylulose 5-phosphate synthase [Arabidopsis thaliana], encoded by CLA1 (AT4G15560); evidence: PMID 10982425. Note: The Arabidopsis thaliana CLA1 gene was heterologously expressed in E. coli as a fusion protein (GST-CLA1). The fusion protein was tested for its ability to catalyze the formation of 1-deoxy-D-xylulose 5-phosphate (DXP) in the presence of pyruvate and glyceraldehyde-3-phosphate and thereby confirmed the DXP synthase activity of the protein. Additionally, the mutant plants cla1-1 display an albino phenotype (no chlorophyll production) which can be partially rescued by the supplementation of synthetic, non-phosphorylated DX (1-deoxy-D-xylulose) in the growth medium.
2. 1-deoxy-D-xylulose 5-phosphate + NADPH + H+ <=> 2-C-methyl-D-erythritol 4-phosphate + NADP+ (EC 1.1.1.267)
   enzyme: 1-deoxy-D-xylulose 5-phosphate reductoisomerase [Arabidopsis thaliana], encoded by DXR (AT5G62790); located in chloroplast; evidence: PMID 12177470. Note: The Arabidopsis thaliana DXR gene was heterologously expressed in an E. coli lethal mutant defective in the dxr gene and shown to rescue the mutant phenotype. Rescue was achieved with two truncated version of the Arabidopsis DXR gene: a long version missing some of the N-terminal region (residues 55-477) and a shorter version missing the entire N-terminal region (residue 81-477). Importantly however, the longer version led to a more vigorous growth of the rescued cells, demonstrating that the N-terminal proline-rich region (residues 57-80) contains elements that are important for activity or stability of the protein when expressed in E. coli.
3. H+ + 2-C-methyl-D-erythritol 4-phosphate + CTP => 4-(cytidine 5'-diphospho)-2-C-methyl-D-erythritol + pyrophosphate (EC 2.7.7.60)
   enzyme: 4-diphosphocytidyl-2C-methyl-D-erythritol synthase [Arabidopsis thaliana], encoded by MCT (AT2G02500); evidence: PMID 10841550. Note: The Arabidopsis thaliana MCT gene was heterologously expressed in E. coli. The recombinant protein was purified to homogeneity and shown to catalyze the transfer of a cytidyl phosphate group to 2C-methyl-D-erythritol 4-phosphate, a function also known as 4-diphosphocytidyl-2C-methyl-D-erythritol synthase activity. The enzyme was shown to be able to use several nucleotide triphosphates as substrates although CTP was by far the best substrate. Additionally, the recombinant enzyme demonstrated an absolute requirement for divalent cations (Mg2+ resulted in the highest activity).
4. 4-(cytidine 5'-diphospho)-2-C-methyl-D-erythritol + ATP => H+ + 2-phospho-4-(cytidine 5'-diphospho)-2-C-methyl-D-erythritol + ADP (EC 2.7.1.148)
   enzyme: 4-diphosphocytidyl-2-C-methyl-D-erythritol kinase [Solanum lycopersicum], encoded by YchB; activated by Mg2+; evidence: PMID 10880567. Note: The Solanum lycopersicum (tomato) ortholog of the Escherichia coli ispE gene encodes a protein which phosphorylates the position 2 hydroxy group of 4-diphosphocytidyl-2C-methyl-D-erythritol. This was shown by heterologously expressing the tomato gene in Escherichia coli and purifying to homogeneity the recombinant gene product. The resulting protein was assayed and shown to have 4-diphosphocytidyl-2C-methyl-D-erythritol kinase activity. Divalent cations, preferably Mg2+, are required for activity. This enzyme was unable to catalyze the phosphorylation of isopentenyl monophosphate.
5. 2-phospho-4-(cytidine 5'-diphospho)-2-C-methyl-D-erythritol => 2-C-methyl-D-erythritol-2,4-cyclopyrophosphate + CMP (EC 4.6.1.12)
   enzyme: 2C-methyl-D-erythritol 2,4-cyclodiphosphate synthase [Arabidopsis thaliana], encoded by IspF (AT1G63970); evidence: PMID 16231155. Note: The Arabidopsis thaliana IspF gene was heterologously expressed in an E. coli lethal mutant defective in the ispF gene and shown to rescue the mutant phenotype. Seedlings defective in the Arabidopsis gene display an albino phenotype containing less than 1% and about 2% of the wildtype chlorophylls and carotenoids content, respectively.
6. 2-C-methyl-D-erythritol-2,4-cyclopyrophosphate + 2 reduced ferredoxin [iron-sulfur] cluster + H+ => (E)-4-hydroxy-3-methylbut-2-en-1-yl pyrophosphate + 2 oxidized ferredoxin [iron-sulfur] cluster + H2O (EC 1.17.7.1)
   enzyme: 4-hydroxy-3-methylbut-2-en-1-yl diphosphate synthase [Arabidopsis thaliana], encoded by GcpE (AT5G60600); evidence: PMID 16480720, 11943178, 15650872. Note: The Arabidopsis thaliana gene GcpE encoding a protein with 4-hydroxy-3-methylbut-2-en-1-yl diphosphate synthase activity, was first identified through sequence similarity with its E. coli homologue. The enzyme's activity was confirmed through complementation of the lethal gcpE E. coli mutant and its subsequent purification. This enzyme converts 2-C-methyl-D-erythritol-2,4-cyclopyrophosphate into (E)-4-hydroxy-3-methylbut-2-en-1-yl pyrophosphate in the methylerythritol phosphate pathway I. Further study of the enzyme properties showed that it requires an intact [4Fe-4S] cluster for full activity. Moreover, in contrast to its E. coli homologue homologue, the Arabidopsis enzyme cannot utilize NADPH/flavodoxin/flavodoxin reductase as a reducing shuttle system. 5-deazaflavin semiquinone radicals, however, could perform this function. The specific activity obtained for the reconstituted enzyme was 0.16 μmol.min^-1.mg^-1 after storage of the enzyme in liquid nitrogen. In the light, the electrons required for the reaction catalyzed by GcpE are directly provided by the electron flow from photosynthesis via ferredoxin. In the dark however, the enzyme requires an electron shuttle: ferredoxin-NADP+ reductase.
7. (E)-4-hydroxy-3-methylbut-2-en-1-yl pyrophosphate + 2 reduced ferredoxin [iron-sulfur] cluster + 2 H+ => 3-methylbut-3-en-1-yl pyrophosphate + 2 oxidized ferredoxin [iron-sulfur] cluster + H2O (EC 1.17.7.4)
   enzyme: 1-hydroxy-2-methyl-2-(E)-butenyl 4-diphosphate reductase [Arabidopsis thaliana], encoded by IspH (AT4G34350); located in plastid stroma; evidence: PMID 15863698. Note: The Arabidopsis thaliana IspH gene was heterologously expressed in an E. coli lethal mutant defective in the ispH gene and shown to rescue the mutant phenotype. Seedlings defective in the Arabidopsis gene display an albino phenotype.
8. 3-methylbut-3-en-1-yl pyrophosphate <=> prenyl pyrophosphate (EC 5.3.3.2)
   enzyme: isopentenyl diphosphate isomerase [Arabidopsis thaliana], encoded by IPP2 (AT3G02780); evidence: PMID 9484444, 18303110. Note: The Arabidopsis thaliana IPP2 gene was heterologously expressed in E. coli. Clarified crude extracts containing IPP2 were shown to possess isopentenyl diphosphate (IPP) isomerase activity, well above background levels. This enzyme allows for the interconversion of IPP with dimethylallyldiphosphate (DMAPP). There is genetic evidence that this protein functions in the mevalonate pathway I (eukaryotes and bacteria) but not the MEP biosynthetic pathway.
   enzyme: isopentenyl-diphosphate delta-isomerase [Arabidopsis thaliana], encoded by IPP2 (AT3G02780); evidence: PMID 9484444, 18303110. Note: The Arabidopsis thaliana IPP2 gene was heterologously expressed in E. coli. Clarified crude extracts containing IPP2 were shown to possess isopentenyl diphosphate (IPP) isomerase activity, well above background levels. This enzyme allows for the interconversion of IPP with dimethylallyldiphosphate (DMAPP). There is genetic evidence that this protein functions in the mevalonate pathway I (eukaryotes and bacteria) but not the MEP biosynthetic pathway.
   enzyme: isopentenyl pyrophosphate isomerase [Capsicum annuum], gene not recorded. Note: The enzyme was isolated by affinity chromatography and purified to homogeneity from Capsicum chromoplasts. In chromoplasts, this protein behaves as an intergral component of the phytoene synthase complex involved in superpathway of carotenoid biosynthesis in plants. The enzyme is devoid of prenyltransferase activity.
   enzyme: isopentenyl diphosphate isomerase [Arabidopsis thaliana], encoded by IPP1 (AT5G16440); evidence: PMID 9484444, 18303110. Note: The Arabidopsis thaliana IPP1 gene was heterologously expressed in E. coli. Clarified crude extracts containing IPP1 were shown to possess isopentenyl diphosphate (IPP) isomerase activity, well above background levels. This enzyme allows for the interconversion of IPP with dimethylallyldiphosphate (DMAPP). There is genetic evidence that this protein functions in the mevalonate pathway I (eukaryotes and bacteria) but not the MEP biosynthetic pathway.
   enzyme: isopentenyl-diphosphate delta-isomerase [Arabidopsis thaliana], encoded by IPP1 (AT5G16440); evidence: PMID 9484444, 18303110. Note: The Arabidopsis thaliana IPP1 gene was heterologously expressed in E. coli. Clarified crude extracts containing IPP1 were shown to possess isopentenyl diphosphate (IPP) isomerase activity, well above background levels. This enzyme allows for the interconversion of IPP with dimethylallyldiphosphate (DMAPP). There is genetic evidence that this protein functions in the mevalonate pathway I (eukaryotes and bacteria) but not the MEP biosynthetic pathway.
9. (E)-4-hydroxy-3-methylbut-2-en-1-yl pyrophosphate + 2 reduced ferredoxin [iron-sulfur] cluster + 2 H+ => prenyl pyrophosphate + 2 oxidized ferredoxin [iron-sulfur] cluster + H2O (EC 1.17.7.4)
   enzyme: 1-hydroxy-2-methyl-2-(E)-butenyl 4-diphosphate reductase [Arabidopsis thaliana], encoded by IspH (AT4G34350); located in plastid stroma; evidence: PMID 15863698. Note: The Arabidopsis thaliana IspH gene was heterologously expressed in an E. coli lethal mutant defective in the ispH gene and shown to rescue the mutant phenotype. Seedlings defective in the Arabidopsis gene display an albino phenotype.
   follows step 6

Genes (9): CLA1, DXR, MCT, YchB, IspF, GcpE, IspH, IPP2, IPP1

The pathway described above is: methylerythritol phosphate pathway II

Identifier: PWY-7560
Pathway class: Methylerythritol Phosphate Pathways
Linked pathways: pyruvate -> Glycolysis; D-glyceraldehyde 3-phosphate -> Glycolysis; prenyl pyrophosphate -> geranyl pyrophosphate biosynthesis; 3-methylbut-3-en-1-yl pyrophosphate -> geranyl pyrophosphate biosynthesis -> Polyprenyl Biosynthesis
References: PMID 23451776, 11078528, 15473867, 20660776, 12198182, 11675382

Summary:
General Background The biosynthesis of isopentenyl diphosphate (IPP) can occur via two distinct routes: the mevalonate pathway I (MVA pathway) and the methylerythritol phosphate pathway I (MEP pathway, this pathway) [PMID 11078528]. In the former, IPP is synthesized from the condensation of three acetyl-CoA molecules; in the MEP pathway IPP is synthesized via the condensation of pyruvate and D-glyceraldehyde 3-phosphate. For many years, the MVA pathway was considered to be the sole source of IPP in all living organisms. However, several inconsistencies led to the discovery of the MEP pathway in bacteria and plants. In plants the MVA pathway is located in the cytosol whilst the MEP pathway is found in plastids. The MEP pathway is present in most eubacteria, unicellular green algae, the chloroplasts of phototrophic organisms and some unicellular eukaryotes related to photosynthetic phyla, such as the Plasmodium parasites [PMID 15473867]. About This Pathway Isopentenyl diphosphate (IPP) and its isomer dimethylallyl diphosphate (DMAPP) are the fundamental units in isoprenoid biosynthesis. Both are produced from D-glyceraldehyde 3-phosphate and pyruvate via this pathway. D-glyceraldehyde-3-phosphate and pyruvate are initially combined to yield 1-deoxy-D-xylulose 5-phosphate (DOXP). DOXP is then rearranged and reduced to generate the pathway's namesake compound, 2-C-methyl-D-erythritol 4-phosphate (MEP). Interestingly, two rather different enzymes, that share no sequence homology, are able to catalyze this reaction - the DXR enzymes, and the DRL (DXR-like) enzymes [PMID 20660776]. In the third reaction MEP is converted into 4-(cytidine 5'-diphospho)-2-C-methyl-D-erythritol, which is subsequently phosphorylated at the 2 position hydroxy group, yielding 2-phospho-4-(cytidine 5'-diphospho)-2-C-methyl-D-erythritol. This product is then converted into 2-C-methyl-D-erythritol-2,4-cyclodiphosphate. Subsequently, it is reduced to generate 1-hydroxy-2-methyl-2-(E)-butenyl 4-diphosphate [PMID 12198182]. This diphosphate compound is converted by a single enzyme into a 5-6:1 ratio of IPP and DMAPP in the final step. In Escherichia coli this ratio is subsequently adjusted to 3:7 by isopentenyl diphosphate isomerase. IPP and DMAPP serve as the basic building blocks of polyisoprenoid biosynthesis. The difference between this pathway variant and the bacterial variant described in methylerythritol phosphate pathway I is the conversion of 1-hydroxy-2-methyl-2-(E)-butenyl 4-diphosphate to 2-C-methyl-D-erythritol-2,4-cyclodiphosphate. In this variant, that enzyme utilizes ferredoxin as the electron donor (EC 1.17.7.1, (E)-4-hydroxy-3-methylbut-2-enyl-diphosphate synthase (ferredoxin)), while in the other variant the enzyme utilizes flavodoxin (EC-1.17.7.b). This pathway, which is not present in humans, is involved in production of phosphate-containing antigens recognized by γ-δ T lymphocytes [PMID 11675382].
